MNXR162940: Hydrolysis of Tetradecadienoyl Coenzyme A to Cis-5, 8-Tetradecadienoic Acid

Reaction: Tetradecadienoyl Coenzyme A (MNXM1094279) + H2O (WATER) = CoA (MNXM727276) + 5,8-Tetradecadienoic acid (MNXM727630)
Not balanced or not checked.
Compounds:
- Tetradecadienoyl Coenzyme A (MNXM1094279; biggM:tetdec2coa)
- H2O (WATER; mnx:WATER), H2O, charge 0, SMILES [H]O[H]
- CoA (MNXM727276; chebi:57287), C21H32N7O16P3S, charge -4, SMILES CC(C)(COP(=O)([O-])OP(=O)([O-])OC[C@H]1O[C@@H](N2C=NC3=C2N=CN=C3N)[C@H](O)[C@@H]1OP(=O)([O-])[O-])[C@@H](O)C(=O)NCCC(=O)NCCS
- 5,8-Tetradecadienoic acid (MNXM727630; chebi:171772), C14H24O2, charge 0, SMILES CCCCC/C=C/C/C=C/CCCC(=O)O

The same reaction in each source database:
- BiGG TETDECA511ACc (Hydrolysis of Tetradecadienoyl Coenzyme A to Cis-5, 8-Tetradecadienoic Acid): Coenzyme A + H+ + Cia-5,8, Tetradecadienoic Acid = H2O H2O + Tetradecadienoyl Coenzyme A
